Organism: Picea abies (Norway spruce) (Picea excelsa)

Sub-pathway: malonyl-CoA from acetyl-CoA
Step 1 of 1: Acetyl-coenzyme A carboxylase carboxyl transferase subunit beta, chloroplastic, gene accD, UniProt O47039, EC 2.1.3.15
  N(6)-carboxybiotinyl-L-lysyl-[protein] + acetyl-CoA = N(6)-biotinyl-L-lysyl-[protein] + malonyl-CoA [RHEA:54728]
  Cofactors: Zn(2+)
  Location: Plastid, chloroplast stroma
  Function: Component of the acetyl coenzyme A carboxylase (ACC) complex. Biotin carboxylase (BC) catalyzes the carboxylation of biotin on its carrier protein (BCCP) and then the CO(2) group is transferred by the transcarboxylase to acetyl-CoA to form malonyl-CoA.
  Evidence for the pathway: by sequence model

Pathway: malonyl-CoA biosynthesis (lipid metabolism) in Picea abies (Norway spruce) (Picea excelsa).
